Regulated entity: CCNC
Type: protein
Organism: Homo sapiens
Identifier: P24863
Protein name: Cyclin-C

Curated causal relations that act on it:
MAML1 (Mastermind-like protein 1) up-regulates CCNC by relocalization.
  Evidence (PMID 15546612; Homo sapiens): Cycc:cdk8 and cyct1:cdk9/p-tefb are recruited with notch and associated coactivators (mam, skip) to the hes1 promoter in signaling cells.